Novel Drugs with High Efficacy against Tumor Angiogenesis
Novel Drugs with High Efficacy against Tumor Angiogenesis. Shiyu Qi, et al. Int J Mol Sci. 2022 Jul;23(13):6934. PMC9267017, F2

Angiopoietin signaling pathway. When Ang1 binds to Tie2, Tie2 auto-phosphorylates. Tie2 receptors regulate downstream signaling pathways, such as PI3K/AKT, MAPK)/ERK (also known as Ras/Raf/MEK/ERK), Survivin, and eNOS, and inhibits Caspase-9 and Bad, among others. These pathways are involved in reducing angiogenesis and vascular permeability, favoring vascular stability. Following Tie2 activation, FOXO-1 is phosphorylated and inactivated, thereby, promoting endothelial cell quiescence, survival, and vascular stability. In addition, the phosphorylation of Tie2 also prevents NF-κB signaling activation. In activated endothelial cells, Ang2 is released from endothelial Weibel–Palade bodies. It will antagonize Ang1–Tie2 signaling and inhibit Tie-2 phosphorylation, leading to vascular instability, vascular leakage, inflammation, etc., thereby promoting angiogenesis. Under these conditions, the FOXO-1 transcription factor is activated and promotes the transcription of Ang2 mRNA, further promoting vascular destabilization. Ang, Angiopoietin; and WPB, Weibel–Palade bodies.

Text mining of the figure suggests these Mus musculus genes: ras, Ang2, Bad
